Transport, golgi apparatus in Homo sapiens
Subsystem of Recon3D, a genome-scale metabolic model of Homo sapiens. It holds 98 reactions and 13 genes.

1. N-acetyl-galactosamine intracellular transport (ACGALtlg)
   N-Acetyl-D-galactosamine [golgi apparatus] <-> N-Acetyl-D-galactosamine [cytosol]

2. Acn13acngalgbside hs intracellular transport (ACN13ACNGALGBSIDEtg)
   Sialyl (1,3) sialyl (2,6) galactosylgloboside (homo sapiens) [cytosol] <-> Sialyl (1,3) sialyl (2,6) galactosylgloboside (homo sapiens) [golgi apparatus]

3. Blood group intracellular transport (ACNACNGAL14ACGLCGALGLUSIDEtg)
   3',8'-LD1 [golgi apparatus] <-> 3',8'-LD1 [cytosol]

4. Acnacngalgbside hs intracellular transport (ACNACNGALGBSIDEtg)
   Disialyl galactosylgloboside (homo sapiens) [cytosol] <-> Disialyl galactosylgloboside (homo sapiens) [golgi apparatus]

5. Ceramide transport protein (CERT1gt)
   Ceramide (homo sapiens) [cytosol] <-> Ceramide (homo sapiens) [golgi apparatus]
   Genes: CERT1

6. CO2 Golgi transport (CO2tg)
   CO2 [cytosol] <-> CO2 [golgi apparatus]

7. Digalsgalside hs intracellular transport (DIGALSGALSIDEtg)
   Digalactosylceramidesulfate [cytosol] <-> Digalactosylceramidesulfate [golgi apparatus]

8. F1alpha transport (from golgi to lysosome) (F1Atg)
   F1alpha [golgi apparatus] <-> F1alpha [lysosome]

9. Blood group intracellular transport (FUC14GALACGLCGALGLUSIDEtg)
   Lea glycolipid [golgi apparatus] <-> Lea glycolipid [cytosol]

10. Blood group intracellular transport (FUCACNGAL14ACGLCGALGLUSIDEtg)
   IV3-a-NeuAc,III3-a-Fuc-nLc4Cer [golgi apparatus] <-> IV3-a-NeuAc,III3-a-Fuc-nLc4Cer [cytosol]

11. Blood group intracellular transport (FUCFUC132GALACGLCGAL14ACGLCGALGLUSIDEtg)
   V3Fuc,III3Fuc-nLc6Cer [golgi apparatus] <-> V3Fuc,III3Fuc-nLc6Cer [cytosol]

12. Blood group intracellular transport (FUCFUCFUCGALACGLC13GALACGLCGAL14ACGLCGALGLUSIDEtg)
   (Gal)4 (Glc)1 (GlcNAc)3 (LFuc)3 (Cer)1 [golgi apparatus] <-> (Gal)4 (Glc)1 (GlcNAc)3 (LFuc)3 (Cer)1 [cytosol]

13. Blood group intracellular transport (FUCFUCFUCGALACGLCGAL14ACGLCGALGLUSIDEtg)
   (Gal)3 (Glc)1 (GlcNAc)2 (LFuc)3 (Cer)1 [golgi apparatus] <-> (Gal)3 (Glc)1 (GlcNAc)2 (LFuc)3 (Cer)1 [cytosol]

14. Blood group intracellular transport (FUCGALFUCGALACGLCGALGLUSIDEtg)
   (Gal)3 (Glc)1 (GlcNAc)1 (LFuc)2 (Cer)1 [golgi apparatus] <-> (Gal)3 (Glc)1 (GlcNAc)1 (LFuc)2 (Cer)1 [cytosol]

15. Fucgalgbside hs intracellular transport (FUCGALGBSIDEtg)
   Fucosyl galactosylgloboside (homo sapiens) [cytosol] <-> Fucosyl galactosylgloboside (homo sapiens) [golgi apparatus]

16. Galacglcgalgbside hs intracellular transport (GALACGLCGALGBSIDEtg)
   Gal-GlcNAc-Gal globoside (homo sapiens) [cytosol] <-> Gal-GlcNAc-Gal globoside (homo sapiens) [golgi apparatus]

17. Blood group intracellular transport (GALFUC12GAL14ACGLCGALGLUSIDEtg)
   (Gal)3 (Glc)1 (GlcNAc)1 (LFuc)1 (Cer)1 [golgi apparatus] <-> (Gal)3 (Glc)1 (GlcNAc)1 (LFuc)1 (Cer)1 [cytosol]

18. Blood group intracellular transport (GALGALFUCFUCGALACGLCGALACGLCGAL14ACGLCGALGLUSIDEtg)
   (Gal)6 (Glc)1 (GlcNAc)3 (LFuc)2 (Cer)1 [golgi apparatus] <-> (Gal)6 (Glc)1 (GlcNAc)3 (LFuc)2 (Cer)1 [cytosol]

19. Galgalgalthcrm hs intracellular transport (GALGALGALTHCRMtg)
   Gal-Gal-Gal-Gal-Gal-Glc-Cer (homo sapiens) [cytosol] <-> Gal-Gal-Gal-Gal-Gal-Glc-Cer (homo sapiens) [golgi apparatus]

20. Galactocerebroside intracellular transport (GALSIDEtg)
   Galactocerebroside (homo sapiens) [cytosol] <-> Galactocerebroside (homo sapiens) [golgi apparatus]

21. Gp1calpha hs intracellular transport (GP1CALPHAtg)
   GP1c alpha (homo sapiens) [cytosol] <-> GP1c alpha (homo sapiens) [golgi apparatus]

22. Gq1b hs intracellular transport (GQ1Btg)
   GQ1b (homo sapiens) [cytosol] <-> GQ1b (homo sapiens) [golgi apparatus]

23. Gt1a hs intracellular transport (GT1Atg)
   GT1a (homo sapiens) [cytosol] <-> GT1a (homo sapiens) [golgi apparatus]

24. H2O transport, Golgi apparatus (H2Otg)
   H2O [cytosol] <-> H2O [golgi apparatus]

25. Sodium proton antiporter (H:NA is 1:1) (NAt3_1g)
   H+ [golgi apparatus] + Sodium [cytosol] <-> H+ [cytosol] + Sodium [golgi apparatus]
   Genes: SLC9A7 or SLC9A8

26. 3'-Phosphoadenylyl sufate Golgi transport (PAPStg)
   3'-Phosphoadenylyl sulfate [cytosol] <-> 3'-Phosphoadenylyl sulfate [golgi apparatus]
   Genes: SLC35B2

27. Adenosine 3',5'-bisphosphate Golgi transport (PAPtg)
   Adenosine 3',5'-bisphosphate [golgi apparatus] -> Adenosine 3',5'-bisphosphate [cytosol]

28. Phosphate transport, Golgi apparatus (PItg)
   Phosphate [golgi apparatus] -> Phosphate [cytosol]

29. Ser FSLASH Thrtg (Ser_Thrtg)
   Ser FSLASH Thr g [golgi apparatus] <-> Ser FSLASH Thr g [lysosome]

30. Sgalside hs intracellular transport (SGALSIDEtg)
   Sulfatide galactocerebroside (homo sapiens) [cytosol] <-> Sulfatide galactocerebroside (homo sapiens) [golgi apparatus]

31. Sphingomyelin intracellular transport (SPHMYLNtg)
   Sphingomyelin (homo sapiens) [cytosol] <-> Sphingomyelin (homo sapiens) [golgi apparatus]

32. Transport of gncore  1, Golgi Apparatus (GNCORE1t)
   GlcNAc-alpha-1,4-Core 1 [golgi apparatus] <-> GlcNAc-alpha-1,4-Core 1 [cytosol]

33. Transport of gncore  2, Golgi Apparatus (GNCORE2t)
   GlcNAc-alpha-1,4-Core 2 [golgi apparatus] <-> GlcNAc-alpha-1,4-Core 2 [cytosol]

34. Sphinganine Intracellular Transport (SPHGNtg)
   Sphinganine [cytosol] <-> Sphinganine [golgi apparatus]

35. Sphingosine Intracellular Transport (SPHINGStg)
   Sphingosine cytosol [cytosol] <-> Sphingosine cytosol [golgi apparatus]

36. Dihydroceramide Transport, Golgi Apparatus (DHCRMtg)
   Dihydroceramide (homo sapiens) [cytosol] -> Dihydroceramide (homo sapiens) [golgi apparatus]

37. Phytosphingosine Transport, from Golgi to Cytosol (Flippase?) (PHSPHINGStg)
   Phytosphingosine [golgi apparatus] -> Phytosphingosine [cytosol]

38. ADP/ATP Transporter, Golgi (ATPtg)
   ADP [golgi apparatus] + ATP [cytosol] -> ADP [cytosol] + ATP [golgi apparatus]

39. HMR 9667 (HMR_9667)
   ((N-acetyl-D-glucosaminyl)5-(alpha-D-mannosyl)2-beta-D-mannosyl-diacetylchitobiosyl)-L-asparagine (protein) [golgi apparatus] <-> ((N-acetyl-D-glucosaminyl)5-(alpha-D-mannosyl)2-beta-D-mannosyl-diacetylchitobiosyl)-L-asparagine (protein) [cytosol]

40. HMR 7182 (HMR_7182)
   (Gal)1 (GalNAc)1 (GlcNAc)1 (Ser/Thr)1 [golgi apparatus] -> (Gal)1 (GalNAc)1 (GlcNAc)1 (Ser/Thr)1 [extracellular space]

41. HMR 7431 (HMR_7431)
   Protein-linked serine residue (glycosaminoglycan attachment site) [cytosol] <-> Protein-linked serine residue (glycosaminoglycan attachment site) [golgi apparatus]

42. HMR 7432 (HMR_7432)
   Protein-linked serine residue (glycosaminoglycan attachment site) [golgi apparatus] <-> Protein-linked serine residue (glycosaminoglycan attachment site) [lysosome]

43. HMR 9670 (HMR_9670)
   Core7 g [golgi apparatus] <-> Core7 g [cytosol]

44. HMR 9671 (HMR_9671)
   Core8 g [golgi apparatus] <-> Core8 g [cytosol]

45. CoA transport in Golgi via diffusion (COAtg)
   CoA [cytosol] <-> CoA [golgi apparatus]

46. Acgagbside hs intracellular transport (ACGAGBSIDEtg)
   Alpha GalNAc globoside (homo sapiens) [cytosol] <-> Alpha GalNAc globoside (homo sapiens) [golgi apparatus]

47. Blood group intracellular transport (ACGALFUCGALACGALFUC12GAL14ACGLCGALGLUSIDEtg)
   Type IIIA glycolipid [golgi apparatus] <-> Type IIIA glycolipid [cytosol]

48. Blood group intracellular transport (ACGALFUCGALACGALFUCGALACGLCGAL14ACGLCGALGLUSIDEtg)
   Type IIIAb [golgi apparatus] <-> Type IIIAb [cytosol]

49. Acgbgbside hs intracellular transport (ACGBGBSIDEtg)
   Beta GalNAc globoside (homo sapiens) [cytosol] <-> Beta GalNAc globoside (homo sapiens) [golgi apparatus]

50. Acn23acngalgbside intracellular transport (ACN23ACNGALGBSIDEtg)
   Sialyl (2,3) sialyl (2,6) galactosylgloboside (homo sapiens) [cytosol] <-> Sialyl (2,3) sialyl (2,6) galactosylgloboside (homo sapiens) [golgi apparatus]

51. Blood group intracellular transport (ACNGALACGLCGAL14ACGLCGALGLUSIDEtg)
   VI3NeuAc-nLc6Cer [golgi apparatus] <-> VI3NeuAc-nLc6Cer [cytosol]

52. Acetate transport, Golgi apparatus (ACtg)
   Acetate [cytosol] <-> Acetate [golgi apparatus]

53. Ceramide transport protein (CERT2gt)
   Glucocerebroside (homo sapiens) [cytosol] <-> Glucocerebroside (homo sapiens) [golgi apparatus]
   Genes: CERT1

54. Choline phosphate intracellular transport (CHOLPtg)
   Choline phosphate [cytosol] <-> Choline phosphate [golgi apparatus]

55. Choline intracellular transport (CHOLtg)
   Choline [golgi apparatus] <-> Choline [cytosol]

56. CMP-Sia Golgi transport via CMP antiport (CMPACNAtg)
   CMP [golgi apparatus] + CMP-N-acetylneuraminate [cytosol] <-> CMP [cytosol] + CMP-N-acetylneuraminate [golgi apparatus]
   Genes: SLC35A1

57. Digalside hs intracellular transport (DIGALSIDEtg)
   Digalactosylceramide [cytosol] <-> Digalactosylceramide [golgi apparatus]

58. Diacylglycerol Golgi Export (DAG_HStg)
   Diacylglycerol (homo sapiens) [golgi apparatus] -> Diacylglycerol (homo sapiens) [cytosol]

59. HMR 9665 (HMR_9665)
   AMP [golgi apparatus] <-> AMP [cytosol]

60. Phytoceramide Transport, Golgi Apparatus (PHCRMtg)
   Phytoceramide [cytosol] -> Phytoceramide [golgi apparatus]

61. Fatty Acid Intracellular Transport (Rtotaltg)
   Rtotal c [cytosol] <-> Rtotal c [golgi apparatus]

62. Transport of Gd1A (GD1Atg)
   GD1a (homo sapiens) [golgi apparatus] -> GD1a (homo sapiens) [cytosol]

63. HMR 9669 (HMR_9669)
   Core5 g [golgi apparatus] <-> Core5 g [cytosol]

64. HMR 7330 (HMR_7330)
   (GlcNAc)7 (Man)3 (Asn)1 [golgi apparatus] -> (GlcNAc)7 (Man)3 (Asn)1 [extracellular space]

65. HMR 7437 (HMR_7437)
   STn antigen g [golgi apparatus] -> STn antigen g [cytosol]

66. HMR 8084 (HMR_8084)
   3',5'-Cyclic GMP [cytosol] <-> 3',5'-Cyclic GMP [golgi apparatus]

67. HMR 8086 (HMR_8086)
   CAMP [cytosol] <-> CAMP [golgi apparatus]

68. HMR 4955 (HMR_4955)
   DsT antigen g [golgi apparatus] -> DsT antigen g [cytosol]

69. Blood group intracellular transport (FUC13GALACGLCGAL14ACGLCGALGLUSIDEtg)
   III3Fuc-nLc6Cer [golgi apparatus] <-> III3Fuc-nLc6Cer [cytosol]

70. Blood group intracellular transport (FUCACGALFUCGALACGLCGALGLUSIDEtg)
   (Gal)2 (GalNAc)1 (Glc)1 (GlcNAc)1 (LFuc)2 (Cer)1 [golgi apparatus] <-> (Gal)2 (GalNAc)1 (Glc)1 (GlcNAc)1 (LFuc)2 (Cer)1 [cytosol]

71. Blood group intracellular transport (FUCACNGALACGLCGALGLUSIDEtg)
   IV3-a-Neu5Ac,III4-a-Fuc-Lc4Cer [golgi apparatus] <-> IV3-a-Neu5Ac,III4-a-Fuc-Lc4Cer [cytosol]

72. Blood group intracellular transport (FUCFUC12GAL14ACGLCGALGLUSIDEtg)
   Ley glycolipid [golgi apparatus] <-> Ley glycolipid [cytosol]

73. Blood group intracellular transport (FUCFUCGALACGLCGALGLUSIDEtg)
   Leb glycolipid [golgi apparatus] <-> Leb glycolipid [cytosol]

74. Blood group intracellular transport (FUCGAL14ACGLCGALGLUSIDEtg)
   Lacto-N-fucopentaosyl III ceramide [golgi apparatus] <-> Lacto-N-fucopentaosyl III ceramide [cytosol]

75. Blood group intracellular transport (GALFUCGALACGLCGAL14ACGLCGALGLUSIDEtg)
   (Gal)4 (Glc)1 (GlcNAc)2 (LFuc)1 (Cer)1 [golgi apparatus] <-> (Gal)4 (Glc)1 (GlcNAc)2 (LFuc)1 (Cer)1 [cytosol]

76. Galgluside hs intracellular transport (GALGLUSIDEtg)
   Galactosyl glucosyl ceramide [cytosol] <-> Galactosyl glucosyl ceramide [golgi apparatus]

77. Gd1b2 hs intracellular transport (GD1B2tg)
   GD1beta (homo sapiens) [cytosol] <-> GD1beta (homo sapiens) [golgi apparatus]

78. Gd1c hs  intracellular transport (GD1Ctg)
   GD1c (homo sapiens) [cytosol] <-> GD1c (homo sapiens) [golgi apparatus]

79. GDP intracellular transport (GDPtg)
   GDP [cytosol] <-> GDP [golgi apparatus]

80. Glucose transport, Golgi apparatus (GLCtg)
   D-Glucose [cytosol] <-> D-Glucose [golgi apparatus]
   Genes: SLC2A1

81. Gp1c hs intracellular transport (GP1Ctg)
   GP1c (homo sapiens) [cytosol] <-> GP1c (homo sapiens) [golgi apparatus]

82. Gq1balpha hs intracellular transport (GQ1BALPHAtg)
   GQ1balpha (homo sapiens) [cytosol] <-> GQ1balpha (homo sapiens) [golgi apparatus]

83. Proton transport, Golgi (Htg)
   H+ [golgi apparatus] <-> H+ [cytosol]

84. Potassium transport  via proton antiport (Kt3g)
   H+ [golgi apparatus] + Potassium [cytosol] <-> H+ [cytosol] + Potassium [golgi apparatus]
   Genes: SLC9A7 or SLC9A8

85. Oagd3 hs intracellular transport (OAGD3tg)
   9-O-Acetylated GD3 (homo sapiens) [cytosol] <-> 9-O-Acetylated GD3 (homo sapiens) [golgi apparatus]

86. Oagt3 hs intracellular transport (OAGT3tg)
   9-O-Acetylated GT3 (homo sapiens) [cytosol] <-> 9-O-Acetylated GT3 (homo sapiens) [golgi apparatus]

87. Phosphatidate scramblase (PA_HStg)
   Phosphatidic acid (homo sapiens) [cytosol] <-> Phosphatidic acid (homo sapiens) [golgi apparatus]

88. Phosphatidylcholine scramblase (PCHOL_HStg)
   Phosphatidylcholine (homo sapiens) [cytosol] <-> Phosphatidylcholine (homo sapiens) [golgi apparatus]

89. Xyl-L-Ser (protein) transport from endoplasmic reticulum to Golgi apparatus (XSERtg)
   Xyl-L-Ser (protein) [endoplasmic reticulum] -> Xyl-L-Ser (protein) [golgi apparatus]

90. GDPFuc Golgi transport via CMP antiport (GDPFUCtg)
   GDP-L-fucose [cytosol] + GMP [golgi apparatus] <-> GDP-L-fucose [golgi apparatus] + GMP [cytosol]
   Genes: SLC35C1

91. GMP transport (Golgi) (GMPtg)
   GMP [cytosol] <-> GMP [golgi apparatus]

92. UDP-Gal Golgi transport via CMP antiport (UDPGALtg)
   UDPgalactose [cytosol] + UMP [golgi apparatus] <-> UDPgalactose [golgi apparatus] + UMP [cytosol]
   Genes: SLC35A2

93. UDPGlcA Golgi transport via UMP antiport (UDPGLCAtg)
   UDP-D-glucuronate [golgi apparatus] + UMP [cytosol] <-> UDP-D-glucuronate [cytosol] + UMP [golgi apparatus]

94. UDP-Xyl Golgi transport via CMP antiport (UDPXYLtg)
   UDP-D-xylose [cytosol] + UMP [golgi apparatus] <-> UDP-D-xylose [golgi apparatus] + UMP [cytosol]
   Genes: SLC35B4

95. UDP-GalNAc Golgi transport via CMP antiport (UGALNACtg)
   UDP-N-acetyl-D-galactosamine [cytosol] + UMP [golgi apparatus] <-> UDP-N-acetyl-D-galactosamine [golgi apparatus] + UMP [cytosol]
   Genes: SLC35A2

96. UDP-GlcNAc Golgi transport via CMP antiport (UGLCNACtg)
   UDP-N-acetyl-D-glucosamine [cytosol] + UMP [golgi apparatus] <-> UDP-N-acetyl-D-glucosamine [golgi apparatus] + UMP [cytosol]
   Genes: SLC35D2

97. HMR 1916 (HMR_1916)
   Chsterol c [cytosol] <-> Chsterol c [golgi apparatus]
   Genes: HDLBP or NPC1

98. Cholesterol efflux (ATP depedent), golgi (CHSTEROLtg)
   ATP [cytosol] + Chsterol c [golgi apparatus] + H2O [cytosol] -> ADP [cytosol] + Chsterol c [cytosol] + H+ [cytosol] + Phosphate [cytosol]
   Genes: ABCA1

Genes: CERT1, SLC35C1, SLC9A7, SLC9A8, SLC35B2, SLC35A2, SLC35B4, HDLBP, NPC1, ABCA1, SLC35A1, SLC2A1, SLC35D2